# Ventricular Remodeling
Organism: Homo sapiens
Source: DisGeNet, disease

Members (5):
1. ADRA1A, NOS1, SMAD2, SMAD3, TGFB1